SynGO synapse annotation of Rab1b
GO-CAM causal activity model. Organism: Rattus norvegicus.
Rationale: Quantitative mass spectrometric analyses (iBAQ) of purified synaptosomes indicate the presence of RAB1B on synaptic terminals. 28/8/2017 Pim - Data does not distinguish pre- from postsynaptic localization. 'synapse (GO:0045202)' term selected instead of 'presynapse'.. Experimental description: From main text "To quantify the organization of synaptic vesicle recycling, we first purified synaptic boutons (synaptosomes) from the cellular layers of the cortex and cerebellum of adult rats, using a modified version of a classical brain fractionation protocol.

Annotated activities:
1. activity of Rab1b [cell fractionation, mass spectrometry: PMID 24876496]
   occurs in: synapse (part of cerebral hemisphere) [PMID 24876496]

Gene products: Rab1b